Thermal Decomposition Pathway of Zn(II) and Fe(III) Chelates
Synthesis of Some Novel Nanosized Chelates of Anchoring Bisazo Dye 5-[5-(4,6-Dioxo-2-thioxo-hexahydro-pyrimidin-5-ylazo)-naphthalen-1-ylazo]-2-mercapto-1H-pyrimidine-4,6-dione and Their Applications as Antioxidant and Antitumor Agents. Fatma I. Abouzayed, et al. ACS Omega. 2021 Oct 26;6(42):27737-27754. PMC8552356, SF2
